RHEA:84827: demethylsulochrin + S-adenosyl-L-methionine = sulochrin + S-adenosyl-L-homocysteine

Left side:
- demethylsulochrin [demethylsulochrin(2−)]: CHEBI:77886; formula C16H12O7, charge -2; SMILES COc1cc(O)cc(C(=O)[O-])c1C(=O)c1c([O-])cc(C)cc1O
- S-adenosyl-L-methionine [S-adenosyl-L-methionine zwitterion]: CHEBI:59789; formula C15H23N6O5S, charge 1; SMILES C[S+](CC[C@H]([NH3+])C(=O)[O-])C[C@H]1O[C@@H](n2cnc3c(N)ncnc32)[C@H](O)[C@@H]1O
Right side:
- sulochrin [sulochrin(1−)]: CHEBI:77639; formula C17H15O7, charge -1; SMILES COC(=O)c1cc(O)cc(OC)c1C(=O)c1c([O-])cc(C)cc1O
- S-adenosyl-L-homocysteine [S-adenosyl-L-homocysteine zwitterion]: CHEBI:57856; formula C14H20N6O5S, charge 0; SMILES Nc1ncnc2c1ncn2[C@@H]1O[C@H](CSCC[C@H]([NH3+])C(=O)[O-])[C@@H](O)[C@H]1O
Reaction SMILES (left to right): COC1=C(C(=O)C2=C(O)C=C(C)C=C2[O-])C(C(=O)[O-])=CC(O)=C1.C[S+](CC[C@H]([NH3+])C(=O)[O-])C[C@H]1O[C@@H](N2C=NC3=C2N=CN=C3N)[C@H](O)[C@@H]1O>>COC(=O)C1=CC(O)=CC(OC)=C1C(=O)C1=C(O)C=C(C)C=C1[O-].NC1=NC=NC2=C1N=CN2[C@@H]1O[C@H](CSCC[C@H]([NH3+])C(=O)[O-])[C@@H](O)[C@H]1O
Status: approved, chemically balanced.
Cross-references: MetaCyc RXN-13551

Enzymes curated in Swiss-Prot (2 proteins, 2 organisms):
- Aspergillus terreus (strain NIH 2624 / FGSC A1156): gedG, Cryptic class III O-methyltransferase gedG (Q0CCX8; physiological direction left-to-right; experimental; PMID:35475366)
- Aspergillus fumigatus (strain ATCC MYA-4609 / CBS 101355 / FGSC A1100 / Af293) (Neosartorya fumigata): tpcM, Methyltransferase tpcM (Q4WQY5; physiological direction left-to-right; curator inference; PMID:26242966)

Literature: PMID:35475366
